CHD9NB (Homo sapiens): relations recorded in Comparative Toxicogenomics Database

CHD9NB is affected by BKM120 [PMID 36139627]; sotorasib [PMID 36139627]; trametinib [PMID 36139627].